Organisms with evidence: Escherichia coli str. K-12 substr. MG1655, Cupriavidus necator H16, Methanococcus aeolicus, Lactococcus lactis subsp. lactis bv. diacetylactis, Klebsiella pneumoniae, Saccharomyces cerevisiae, Lactococcus lactis, Klebsiella aerogenes, Leuconostoc lactis, Serratia marcescens, Corynebacterium glutamicum
Source: MetaCyc
The source copy stores no step order; order and directions below are inferred from shared metabolites.

Steps:
1. H+ + 2 pyruvate => (S)-2-acetolactate + CO2 (EC 2.2.1.6)
   enzyme: acetolactate synthase [Escherichia coli], encoded by ilvM (b3769); cofactors: FAD, thiamine diphosphate; inhibited by sulfometuron methyl, glyoxylate; located in cytosol
   enzyme: (S)-2-acetolactate synthase [Ralstonia eutropha], encoded by ilvH (Q0KCU3) + ilvB (Q0KCU4); cofactors: FAD, thiamine diphosphate; inhibited by L-leucine, L-isoleucine, 3-methyl-2-oxobutanoate, (2R)-2,3-dihydroxy-3-methylbutanoate, L-valine
   enzyme: pyruvate:pyruvate acetaldehydetransferase (decarboxylating) [Methanococcus aeolicus], encoded by ilvB (O08353) + ilvN (O08354); cofactors: a flavin, thiamine diphosphate, Mg2+; inhibited by L-isoleucine (competitive), L-valine (competitive)
   enzyme: α-acetolactate synthase [Lactococcus lactis], encoded by als (Q7DAV2)
   enzyme: acetolactate synthase [Escherichia coli], encoded by ilvB (b3671) + ilvN (b3670); cofactors: FAD, thiamine diphosphate, Mg2+; inhibited by L-leucine, 2-oxobutanoate, L-valine; located in cytosol
   enzyme: acetolactate synthase [Escherichia coli], encoded by ilvI (b0077) + ilvH (b0078); cofactors: thiamine diphosphate, FAD, Mg2+; inhibited by L-isoleucine, L-valine, sulfometuron methyl, L-leucine; located in cytosol
   enzyme: acetolactate synthase [Klebsiella pneumoniae], encoded by budB (P27696); cofactors: thiamine diphosphate
   enzyme: acetolactate synthase [Escherichia coli], encoded by ilvG (b4488)
2. (S)-2-acetolactate + an oxidized unknown electron carrier + H+ => diacetyl + CO2 + a reduced unknown electron carrier (spontaneous)
3. diacetyl + NADH + H+ => (R)-acetoin + NAD+ (EC 1.1.1.303)
   enzyme: [(R)-acetoin forming]-diacetyl reductase [Saccharomyces cerevisiae], encoded by BDH1 (YAL060W)
4. H+ + (S)-2-acetolactate => (R)-acetoin + CO2 (EC 4.1.1.5)
   enzyme: α-acetolactate decarboxylase [Lactococcus lactis], encoded by aldB (LL1228); activated by L-leucine (allosteric), Mn2+ (allosteric), Zn2+ (allosteric), L-isoleucine (allosteric), L-valine (allosteric)
   enzyme: acetolactate decarboxylase [Enterobacter aerogenes], encoded by budA (P05361)
   enzyme: α-acetolactate decarboxylase, gene not recorded (protein α-acetolactate decarboxylase subunit)
   enzyme: acetolactate decarboxylase [Leuconostoc lactis], encoded by aldB
   follows step 1
5. (R)-acetoin + NADH + H+ <=> (R,S)-2,3-butanediol + NAD+ (EC 1.1.1.-)
   enzyme: [(R)-acetoin forming]-meso-2,3-butanediol dehydrogenase [Klebsiella pneumoniae], encoded by budC (Q48436)
   enzyme: (R,S)-butanediol dehydrogenase [(R)-acetoin-forming] [Serratia marcescens], encoded by budC (AB868_02667); cofactors: Fe2+
   enzyme: [(R)-acetoin forming]-meso-2,3-butanediol dehydrogenase, gene not recorded (protein diacetyl reductase monomer)
   follows step 3
6. (R,S)-2,3-butanediol + NAD+ <=> (S)-acetoin + NADH + H+ (EC 1.1.1.-)
   enzyme: (R,S)-2,3-butanediol dehydrogenase [Saccharomyces cerevisiae], encoded by BDH1 (YAL060W)
7. diacetyl + NADH + H+ => (S)-acetoin + NAD+ (EC 1.1.1.304)
   enzyme: [(S)-acetoin forming]-diacetyl reductase, gene not recorded (protein acetoin reductase subunit)
   enzyme: [(S)-acetoin forming]-diacetyl reductase [Klebsiella pneumoniae], encoded by budC (Q48436)
   enzyme: diacetyl reductase [(S)-acetoin forming] [Serratia marcescens], encoded by budC (AB868_02667); cofactors: Mg2+
   enzyme: diacetyl reductase [Escherichia coli], encoded by ucpA (b2426)
   enzyme: [(S)-acetoin forming]-diacetyl reductase [Enterobacter aerogenes], encoded by budC
   follows step 2
8. (S)-acetoin + NADH + H+ <=> (S,S)-2,3-butanediol + NAD+ (EC 1.1.1.76)
   enzyme: [(S)-acetoin forming]-(S,S)-2,3-butanediol dehydrogenase, gene not recorded (protein diacetyl reductase monomer)
   enzyme: [(S,S)-2,3-butanediol-forming]-(S)-acetoin reductase, gene not recorded (protein acetoin reductase subunit)
   enzyme: (S)-acetoin reductase [(S,S)-2,3-butanediol forming] [Corynebacterium glutamicum], encoded by butA (Q8NMA4); activated by Ca2+ (allosteric), Ba2+ (allosteric), Co2+ (allosteric), Mn2+ (allosteric); inhibited by Hg2+, Cu2+
   enzyme: (S,S)-butanediol dehydrogenase [Serratia marcescens], encoded by budC (AB868_02667)
   enzyme: [(S,S)-2,3-butanediol-forming]-(S)-acetoin reductase [Enterobacter aerogenes], encoded by budC
   follows step 6
9. (R)-acetoin + NADH + H+ <=> (R,R)-2,3-butanediol + NAD+ (EC 1.1.1.4)
   enzyme: (R,R)-butanediol dehydrogenase [Saccharomyces cerevisiae], encoded by BDH1 (YAL060W); cofactors: Zn2+
   enzyme: (R-acetoin forming)-(R,R)-2,3-butanediol dehydrogenase, gene not recorded (protein -(R,R)-2,3-butanediol dehydrogenase subunit)
   follows step 3, 4

Genes (14): ilvM, ilvH, ilvB, ilvN, als, ilvI, budB, ilvG, BDH1, aldB, budA, budC, ucpA, butA

This is the pathway superpathway of 2,3-butanediol biosynthesis

Identifier: PWY-6396
Synonyms: butylene glycol fermentation; butanediol fermentation
Pathway class: Butanediol Biosynthesis
Sub-pathways: pyruvate fermentation to (R)-acetoin I; pyruvate fermentation to (R)-acetoin II; pyruvate fermentation to (S)-acetoin
Expected taxonomic range: Fungi; Bacteria
Key reactions: [(R)-acetoin forming]-diacetyl reductase; acetolactate decarboxylase; [(S)-acetoin forming]-diacetyl reductase
